# yybP-ykoY regulon

Organism: Lactobacillus casei ATCC 334
Source: RegPrecise 3
Regulator type: RNA regulatory element
Size: 1 genes in 1 operons
Method: comparative genomics reconstruction; positions are relative to the first gene's start codon

Regulated operons:
- atcL. Element: TTTAACCAACATAGG... at -160 (score 56). Genes: atcL (LSEI_1801): Calcium-transporting ATPase (EC 3.6.3.8).

Regulator family: RF00080
Regulog: yybP-ykoY - Lactobacillaceae
